MNXR113244: CTP:pseudaminate cytidylyltransferase

Reaction: CTP (MNXM1103718) + pseudaminate (MNXM3087) = diphosphate (MNXM11) + CMP-pseudaminate (MNXM5683)
Mass and charge balanced.
EC numbers: 2.7.7.81 (pseudaminic acid cytidylyltransferase)

The same reaction in each source database:
- KEGG R09843 (CTP:pseudaminate cytidylyltransferase): Pseudaminic acid + CTP <=> CMP-pseudaminic acid + Diphosphate
- MetaCyc RXN-10003: pseudaminate + CTP => CMP-pseudaminate + diphosphate
- Rhea 32083: pseudaminate + CTP = CMP-pseudaminate + diphosphate
- ModelSEED rxn16684 (CTP:pseudaminate cytidylyltransferase; R09843; pseudaminic acid cytidylyltransferase): CTP + Pseudaminic acid = PPi + H+ + CMP-pseudaminic acid
